Organism: Homo sapiens

Regulation collected from pathway and interaction resources:
1. AR (Androgen receptor) regulates transcription of [this gene product] [HTRIdb; PMID 20610535]
2. CTNNB1 (Catenin beta-1) induces transcription of [this gene product] [TFactS; PMID 12782598]
3. E2F4 (Transcription factor E2F4) regulates transcription of [this gene product] [HTRIdb; PMID 17531812]
4. RUNX2 (Runt-related transcription factor 2) induces transcription of [this gene product] [ExTRI, NTNU.Curated; PMID 18625716]
5. hsa-miR-326 targets the mRNA of [this gene product] [miRTarBase; PMID 38069309]

Intercellular roles and location: adhesion, cell surface, extracellular, intracellular, matrix adhesion, plasma membrane, plasma membrane transmembrane, receptor, transmembrane

Target: ADGRG2
Identifier: Q8IZP9
Protein name: Adhesion G protein-coupled receptor G2